alpha-Neu5Ac-(2->3)-beta-D-Glc-(1->3)-alpha-D-GalNAc-PP-Und (cpd47263) in ModelSEED biochemistry

formula C80H129N2O25P2, charge -3, mass 1580.845; SMILES CC(=O)N[C@H]1[C@@H](OP(=O)([O-])OP(=O)([O-])OC/C=C(/C)CC/C=C(/C)CC/C=C(/C)CC/C=C(/C)CC/C=C(/C)CC/C=C(/C)CC/C=C(/C)CC/C=C(/C)CC/C=C(\C)CC/C=C(\C)CCC=C(C)C)O[C@H](CO)[C@H](O)[C@@H]1O[C@@H]1O[C@H](CO)[C@@H](O)[C@H](O[C@]2(C(=O)[O-])C[C@H](O)[C@@H](NC(C)=O)[C@H]([C@H](O)[C@H](O)CO)O2)[C@H]1O; InChIKey HFKRYYSKLDIQPY-QYCCWHLRSA-K

Synonyms: alpha-Neu5Ac-(2->3)-beta-D-glucosyl-(1->3)-N-acetyl-alpha-D-galactosaminyl-diphospho-ditrans,octacis-undecaprenol

MetaCyc CPD-24054

Formed in:
- CMP-N-acetylneuraminate + beta-D-Glc-(1->3)-alpha-D-GalNAc-PP-Und <=> CMP + H+ + alpha-Neu5Ac-(2->3)-beta-D-Glc-(1->3)-alpha-D-GalNAc-PP-Und (rxn58015)
Consumed in:
- UDP-glucose + alpha-Neu5Ac-(2->3)-beta-D-Glc-(1->3)-alpha-D-GalNAc-PP-Und <=> UDP + H+ + alpha-Neu5Ac-(2->3)-[alpha-D-Glc-(1->2)]-beta-D-Glc-(1->3)-alpha-D-GalNAc-PP-Und (rxn59568)